PLCL1 (Homo sapiens): relations recorded in Recon X
The pairs below are inferred automatically from reactions and complexes. Any citations are for those, not for the pair itself.

PLCL1 catalyses a step that follows the step catalysed by CDIPT [PMID 1644792, 2167438, 2425833, 7607669, 7612006, 7633416 and 17 more]; INPP5B [PMID 1644792, 2167438, 7607669, 7612006, 7633416, 7721860 and 20 more]; INPP5E [PMID 1644792, 2167438, 7607669, 7612006, 7633416, 7721860 and 20 more]; OCRL [PMID 1644792, 2167438, 7607669, 7612006, 7633416, 7721860 and 20 more]; PI4K2A [PMID 164238, 1644792, 2167438, 7607669, 7612006, 7633416 and 22 more]; PI4KB [PMID 164238, 1644792, 2167438, 7607669, 7612006, 7633416 and 22 more]; PIP4K2A [PMID 164238, 1644792, 2167438, 7607669, 7612006, 7633416 and 20 more]; PIP4K2B [PMID 164238, 1644792, 2167438, 7607669, 7612006, 7633416 and 20 more]; PIP4K2C [PMID 164238, 1644792, 2167438, 7607669, 7612006, 7633416 and 20 more]; PIP5K1A [PMID 164238, 1644792, 2167438, 7607669, 7612006, 7633416 and 20 more]; PIP5K1B [PMID 164238, 1644792, 2167438, 7607669, 7612006, 7633416 and 20 more]; PIP5K1C [PMID 164238, 1644792, 2167438, 7607669, 7612006, 7633416 and 20 more]; PLD2 [PMID 1644792, 2167438, 3135804, 7607669, 7612006, 7633416 and 17 more]; SYNJ1 [PMID 1644792, 2167438, 7607669, 7612006, 7633416, 7721860 and 20 more]; SYNJ2 [PMID 1644792, 2167438, 7607669, 7612006, 7633416, 7721860 and 20 more].
PLCL1 catalyses a step that precedes the step catalysed by CEPT1 [PMID 1644792, 2167438, 7607669, 7612006, 7633416, 7789993 and 16 more]; CHPT1 [PMID 1644792, 2167438, 7607669, 7612006, 7633416, 7789993 and 16 more]; DGAT1 [PMID 1644792, 2167438, 7607669, 7612006, 7633416, 7789993 and 17 more]; DGAT2 [PMID 1644792, 2167438, 7607669, 7612006, 7633416, 7789993 and 17 more]; DGKA [PMID 1644792, 2167438, 7607669, 7612006, 7633416, 7789993 and 16 more]; DGKB [PMID 1644792, 2167438, 7607669, 7612006, 7633416, 7789993 and 16 more]; DGKD [PMID 1644792, 2167438, 7607669, 7612006, 7633416, 7789993 and 16 more]; DGKG [PMID 1644792, 2167438, 7607669, 7612006, 7633416, 7789993 and 16 more]; DGKH [PMID 1644792, 2167438, 7607669, 7612006, 7633416, 7789993 and 16 more]; DGKI [PMID 1644792, 2167438, 7607669, 7612006, 7633416, 7789993 and 16 more]; DGKQ [PMID 1644792, 2167438, 7607669, 7612006, 7633416, 7789993 and 16 more]; DGKZ [PMID 1644792, 2167438, 7607669, 7612006, 7633416, 7789993 and 16 more]; IMPA1 [PMID 1377913, 1644792, 2167438, 2906139, 7607669, 7612006 and 19 more]; IMPA2 [PMID 1377913, 1644792, 2167438, 2906139, 7607669, 7612006 and 19 more]; INPP1 [PMID 1644792, 2167438, 2906139, 7607669, 7612006, 7633416 and 18 more]; INPP5A [PMID 1644792, 2167438, 2906139, 7607669, 7612006, 7633416 and 27 more]; INPP5B [PMID 1644792, 2167438, 2906139, 7607669, 7612006, 7633416 and 27 more]; INPP5D [PMID 1644792, 2167438, 2906139, 7607669, 7612006, 7633416 and 27 more]; INPP5E [PMID 1644792, 2167438, 2906139, 7607669, 7612006, 7633416 and 27 more]; INPPL1 [PMID 1644792, 2167438, 2906139, 7607669, 7612006, 7633416 and 27 more]; ITPKA [PMID 1644792, 1654894, 2167438, 2906139, 7607669, 7612006 and 19 more]; ITPKC [PMID 1644792, 1654894, 2167438, 2906139, 7607669, 7612006 and 19 more]; LPL [PMID 1644792, 1969408, 2167438, 7607669, 7612006, 7633416 and 17 more]; SELENOI [PMID 1644792, 2167438, 7607669, 7612006, 7633416, 7789993 and 16 more]; SYNJ1 [PMID 1644792, 2167438, 2906139, 7607669, 7612006, 7633416 and 27 more].
PLCL1 controls consumption of 1-phosphatidyl-1D-myo-inositol 4,5-bisphosphate [PMID 1644792, 2167438, 7607669, 7612006, 7633416, 7789993 and 16 more]; 1-phosphatidyl-1D-myo-inositol 4-phosphate(3-) [PMID 1644792, 2167438, 7607669, 7612006, 7633416, 7789993 and 16 more]; 1-phosphatidyl-1D-myo-inositol(1-) [PMID 1644792, 2167438, 7607669, 7612006, 7633416, 7789993 and 16 more].
PLCL1 controls production of 1D-myo-inositol 1,4,5-trisphosphate(6-) [PMID 1644792, 2167438, 7607669, 7612006, 7633416, 7789993 and 16 more]; 1D-myo-inositol 1,4-bisphosphate(4-) [PMID 1644792, 2167438, 7607669, 7612006, 7633416, 7789993 and 16 more]; 1D-myo-inositol 1-phosphate(2-) [PMID 1644792, 2167438, 7607669, 7612006, 7633416, 7789993 and 16 more]; diglyceride [PMID 1644792, 2167438, 7607669, 7612006, 7633416, 7789993 and 16 more].